Organism: Homo sapiens
Source: CollecTRI2
Regulator class: DNA-binding transcription factor
Content: signed links from curated resources and from text mining of abstracts (ExTRI2); counts in brackets are statements of an increase or a decrease

Activated targets (6):
- TBR1 (T-box brain transcription factor 1): ExTRI2; PMID 34181020
- VDR (vitamin D receptor): ExTRI2, TRRUST (2 up, 0 down); PMID 23362234
- EOMES (eomesodermin): ExTRI2; PMID 34181020
- TGFB1 (transforming growth factor beta 1): ExTRI2; PMID 34181020
- IRF8 (interferon regulatory factor 8): ExTRI2 (4 up, 0 down); PMID 26563595
- CCND3 (cyclin D3): ExTRI2; PMID 28040726

Repressed targets (8):
- MELTF (melanotransferrin): ExTRI2; PMID 12527367
- IGKV1-27 (immunoglobulin kappa variable 1-27): ExTRI2 (0 up, 2 down); PMID 20587513, 29963168
- MYC (MYC proto-oncogene, bHLH transcription factor): ExTRI2 (0 up, 4 down); PMID 29423056
- TP53 (tumor protein p53): ExTRI2 (0 up, 6 down); PMID 29435049, 27105517
- AXL (AXL receptor tyrosine kinase): ExTRI2 (0 up, 3 down); PMID 30176265
- CDKN1A (cyclin dependent kinase inhibitor 1A): ExTRI2 (0 up, 6 down); PMID 29435049, 27105517
- ALDOA (aldolase, fructose-bisphosphate A): ExTRI2, HTRI, TRRUST, GOA, SIGNOR, DoRothEA_A (0 up, 8 down); PMID 17900823, 16150558, 12527367
- WT1 (WT1 transcription factor): ExTRI2 (1 up, 1 down); PMID 12239212, 26563595, 20591825

Targets with no sign in the literature, given a positive sign by the database's default rules (2):
- DEPDC1 (DEP domain containing 1): ExTRI2; PMID 29963168
- SLC25A1 (solute carrier family 25 member 1): GEREDB; PMID 19505435

Regulator: ZNF224 (zinc finger protein 224)
